Pathway: protein lipoylation via exogenous pathway
Organism: Escherichia coli (strain K12 / DH10B)

Class: Protein modification

Sub-pathway: protein N(6)-(lipoyl)lysine from lipoate
Step 1 of 2: Lipoate-protein ligase A, gene lplA (ECDH10B_4544), UniProt B1XFJ6, EC 6.3.1.20
  L-lysyl-[lipoyl-carrier protein] + (R)-lipoate + ATP = N(6)-[(R)-lipoyl]-L-lysyl-[lipoyl-carrier protein] + AMP + diphosphate + H(+) [RHEA:49288]
  Location: Cytoplasm
  Evidence for the pathway: by sequence model
Step 2 of 2: Lipoate-protein ligase A, gene lplA (ECDH10B_4544), UniProt B1XFJ6, EC 6.3.1.20
  L-lysyl-[lipoyl-carrier protein] + (R)-lipoate + ATP = N(6)-[(R)-lipoyl]-L-lysyl-[lipoyl-carrier protein] + AMP + diphosphate + H(+) [RHEA:49288]
  Location: Cytoplasm
  Evidence for the pathway: by sequence model
